# Demannose (USAN)
KEGG drug D12572
Also called: D-Mannose

Properties
- Formula: C6H12O6
- Exact mass: 180.0634
- Mol weight: 180.16

Efficacy
- Supplement (D-mannose)

Comment
- Treatment of mannose-6-phosphate isomerase (MPI) deficiency

Cross-references
- CAS: 3458-28-4
- PubChem: 497620985
- PDB-CCD: MAN[PDBj]
